EC 3.1.1.8: cholinesterase (BRENDA) (part 7 of 26)
Reaction: an acylcholine + H2O = choline + a carboxylate

Inhibitors (-) (continued):
- (-)-N1-phenethylnorcymserine; Mus musculus [Takahashi 2010]
- (-)-N1-phenethylnorphenserine; Mus musculus [Takahashi 2010]
- (-)-N1-phenethylnorphysostigmine; Mus musculus [Takahashi 2010]
- (-)-phenserine; Equus caballus [Loizzo 2008]
- (-)-spectaline (isolated from flowers of Senna spectabilis); Equus caballus [Loizzo 2008]
- (13E,13'Z)-N,N'-hexane-1,6-diylbis(6,7,8,9,10,11-hexahydro-13H-azocino[2,1-b]quinazolin-13-imine); Equus caballus [Chen 2011]
- (13Z,13'Z)-N,N'-heptane-1,7-diylbis(6,7,8,9,10,11-hexahydro-13H-azocino[2,1-b]quinazolin-13-imine); Equus caballus [Chen 2011]
- (1alpha,3beta,22R)-stigmast-5-ene-1,3,22-triol (i.e. haloxysterol A, isolated from Haloxylon recurvum); Equus caballus [Loizzo 2008]
- (1alpha,3beta,22R)-stigmasta-4,6-diene-1,3,22-triol (i.e. haloxysterol B, isolated from Haloxylon recurvum); Equus caballus [Loizzo 2008]
- (1alpha,3beta,5alpha,6beta,22R)-stigmastane-1,3,5,6,22-pentol (i.e. haloxysterol D, isolated from Haloxylon recurvum); Equus caballus [Loizzo 2008]
- (1S,2S,11bS)-4-[2-(acetyloxy)ethyl]-5-methyl-1,2,3,4,4a,5,6,11b-octahydro[1,3]dioxolo[4,5-j]phenanthridine-1,2-diyl diacetate; Equus caballus [Loizzo 2008]
- (1S,2S,11bS)-4-[2-(acetyloxy)ethyl]-5-methyl-1,2,4a,5,6,11b-hexahydro[1,3]dioxolo[4,5-j]phenanthridine-1,2-diyl diacetate; Equus caballus [Loizzo 2008]
- (2,6,6-trimethylcyclohex-1-en-1-yl)methyl 6-O-beta-D-glucopyranosyl-beta-D-glucopyranoside; Equus caballus [Jung 2010]
- (2-((ethoxy(hydroxy)phosphoryl)thio)ethyl)(ethyl)(methyl)sulfonium methanesulfonate; Berryteuthis magister, Todarodes pacificus [Rozengart 2017]
- (2-((ethoxy(methyl)phosphoryl)thio)ethyl)(ethyl)(methyl)sulfonium; Berryteuthis magister, Todarodes pacificus [Rozengart 2017]
- (2-mercaptoethyl)trimethylammonium iodide O,O-diethyl phosphorothioate (0.2 mM, 21% inhibition; i.e. echothiophate); Vigna radiata var. radiata [Riov 1973]
- (22R)-22-hydroxystigmasta-4,9(11)-dien-3-one (i.e. haloxysterol , isolated from Haloxylon recurvum); Equus caballus [Loizzo 2008]
- (24S)-ethylcholesta-7,9(11),22(E)-triene-3beta-ol (isolated from Haloxylon recurvum); Equus caballus [Loizzo 2008]
- (2E)-1,3-diphenylprop-2-en-1-one; Equus caballus [Loizzo 2008]
- (2E)-1-(5-chloro-2-hydroxyphenyl)-3-(4-chlorophenyl)prop-2-en-1-one; Equus caballus [Loizzo 2008]
- (2E)-2-(4-hydroxy-3-methoxybenzylidene)-3-oxo-N-[3-(1,2,3,4-tetrahydroacridin-9-ylamino)propyl]butanamide; Equus caballus [Liu 2017]
- (2E)-2-(4-hydroxy-3-methoxybenzylidene)-3-oxo-N-[4-(1,2,3,4-tetrahydroacridin-9-ylamino)butyl]butanamide; Equus caballus [Liu 2017]
- (2E)-2-(4-hydroxy-3-methoxybenzylidene)-3-oxo-N-[6-(1,2,3,4-tetrahydroacridin-9-ylamino)hexyl]butanamide; Equus caballus [Liu 2017]
- (2E)-2-(4-hydroxybenzylidene)-3-oxo-N-[3-(1,2,3,4-tetrahydroacridin-9-ylamino)propyl]butanamide; Equus caballus [Liu 2017]
- (2E)-2-(4-hydroxybenzylidene)-3-oxo-N-[4-(1,2,3,4-tetrahydroacridin-9-ylamino)butyl]butanamide; Equus caballus [Liu 2017]
- (2E)-2-(4-hydroxybenzylidene)-3-oxo-N-[6-(1,2,3,4-tetrahydroacridin-9-ylamino)hexyl]butanamide; Equus caballus [Liu 2017]
- (2E)-3-(2-hydroxyphenyl)-1-phenylprop-2-en-1-one; Equus caballus [Loizzo 2008]
- (2E)-3-(3,4-dimethoxyphenyl)-1-phenylprop-2-en-1-one; Equus caballus [Loizzo 2008]
- (2E)-3-(3-hydroxyphenyl)-1-phenylprop-2-en-1-one; Equus caballus [Loizzo 2008]
- (2E)-3-(4-hydroxyphenyl)-1-phenylprop-2-en-1-one; Equus caballus [Loizzo 2008]
- (2E)-3-(4-methoxyphenyl)-1-phenylprop-2-en-1-one; Equus caballus [Loizzo 2008]
- (2x)-1,4:3,6-dianhydro-2-O-(benzylcarbamoyl)-5-O-([[(2E)-3-phenylprop-2-enoyl]oxy]carbonyl)-D-arabino-hexitol (96% inhibition at 0.1 mM); Homo sapiens [Carolan 2008]
- (2xi)-1,4:3,6-dianhydro-2-O-([2-[(carbamoyloxy)methyl]-5-hydroxybenzyl]carbamoyl)-D-arabino-hexitol (95% inhibition at 0.1 mM); Homo sapiens [Carolan 2008]
- (2xi)-1,4:3,6-dianhydro-2-O-(benzylcarbamoyl)-5-O-(2-methylbutanoyl)-D-arabino-hexitol (99% inhibition at 0.1 mM); Homo sapiens [Carolan 2008]
- (2xi)-1,4:3,6-dianhydro-2-O-(benzylcarbamoyl)-5-O-([[(4-methylphenyl)sulfonyl]oxy]carbonyl)-D-arabino-hexitol (25% inhibition at 0.1 mM); Homo sapiens [Carolan 2008]
- (2xi)-1,4:3,6-dianhydro-2-O-(benzylcarbamoyl)-5-O-([[(trifluoromethyl)sulfonyl]oxy]carbonyl)-D-arabino-hexitol (85% inhibition at 0.1 mM); Homo sapiens [Carolan 2008]
- (2xi)-1,4:3,6-dianhydro-2-O-(benzylcarbamoyl)-5-O-(biphenyl-4-ylcarbonyl)-D-arabino-hexitol (99% inhibition at 0.1 mM); Homo sapiens [Carolan 2008]
- (2xi)-1,4:3,6-dianhydro-2-O-(benzylcarbamoyl)-5-O-(carboxycarbamoyl)-D-arabino-hexitol (92% inhibition at 0.1 mM); Homo sapiens [Carolan 2008]
- (2xi)-1,4:3,6-dianhydro-2-O-(benzylcarbamoyl)-5-O-(cyclopentylcarbonyl)-D-arabino-hexitol (99% inhibition at 0.1 mM); Homo sapiens [Carolan 2008]
- (2xi)-1,4:3,6-dianhydro-2-O-(benzylcarbamoyl)-5-O-(cyclopropylcarbonyl)-D-arabino-hexitol (97% inhibition at 0.1 mM); Homo sapiens [Carolan 2008]
- (2xi)-1,4:3,6-dianhydro-2-O-(benzylcarbamoyl)-5-O-(phenoxycarbonyl)-D-arabino-hexitol (99% inhibition at 0.1 mM, highly selective for BuChE, with about 50000fold selectivity over human erythrocyte acetylcholinesterase. Competitive, and slowly reversible inhibition by active site carbamylation); Homo sapiens [Carolan 2008]
- (2xi)-1,4:3,6-dianhydro-2-O-(benzylcarbamoyl)-5-O-[(2H-chromen-2-yloxy)carbonyl]-D-arabino-hexitol (100% inhibition at 0.1 mM); Homo sapiens [Carolan 2008]
- (2xi)-1,4:3,6-dianhydro-2-O-(benzylcarbamoyl)-5-O-[(3,4-dihydroxyphenyl)carbonyl]-D-arabino-hexitol (38% inhibition at 0.1 mM); Homo sapiens [Carolan 2008]
- (2xi)-1,4:3,6-dianhydro-2-O-(benzylcarbamoyl)-5-O-[([[4-(heptyloxy)phenyl]carbonyl]oxy)carbonyl]-D-arabino-hexitol (80% inhibition at 0.1 mM); Homo sapiens [Carolan 2008]
- (2xi)-1,4:3,6-dianhydro-2-O-(benzylcarbamoyl)-5-O-[(pentanoyloxy)carbonyl]-D-arabino-hexitol (95% inhibition at 0.1 mM); Homo sapiens [Carolan 2008]
- (2xi)-1,4:3,6-dianhydro-2-O-(benzylcarbamoyl)-5-O-[(propanoyloxy)carbonyl]-D-arabino-hexitol (97% inhibition at 0.1 mM); Homo sapiens [Carolan 2008]
- (2xi)-1,4:3,6-dianhydro-2-O-(benzylcarbamoyl)-5-O-[[(methylsulfonyl)oxy]carbonyl]-D-arabino-hexitol (9.8% inhibition at 0.1 mM); Homo sapiens [Carolan 2008]
- (2xi)-1,4:3,6-dianhydro-2-O-(benzylcarbamoyl)-5-O-[[(naphthalen-2-ylcarbonyl)oxy]carbonyl]-D-arabino-hexitol (100% inhibition at 0.1 mM); Homo sapiens [Carolan 2008]
- (2xi)-1,4:3,6-dianhydro-2-O-(benzylcarbamoyl)-5-O-[[(pyridin-3-ylcarbonyl)oxy]carbonyl]-D-arabino-hexitol (99% inhibition at 0.1 mM); Homo sapiens [Carolan 2008]
- (2xi)-1,4:3,6-dianhydro-2-O-(benzylcarbamoyl)-5-O-[[(pyridin-4-ylcarbonyl)oxy]carbonyl]-D-arabino-hexitol (97% inhibition at 0.1 mM); Homo sapiens [Carolan 2008]
- (2xi)-5-O-[(acetyloxy)carbonyl]-1,4:3,6-dianhydro-2-O-(benzylcarbamoyl)-D-arabino-hexitol (97% inhibition at 0.1 mM); Homo sapiens [Carolan 2008]
- (2Z)-4-[(2-aminophenyl)amino]-4-oxobut-2-enoic acid (one of the best inhibitors); Homo sapiens [Correa-Basurto 2014]
- (2Z)-4-[(4-nitrophenyl)amino]-4-oxobut-2-enoic acid (weak inhibition); Homo sapiens [Correa-Basurto 2014]
- (3,4-dimethoxyphenyl)(6,7-dimethoxy-1,2,3,4-tetrahydroisoquinolin-1-yl)methanol; Equus caballus [Loizzo 2008]
- (3,4-dimethoxyphenyl)-(4-([(2-dimethylaminoethyl)-methylamino]methyl)phenyl)-methanone; Homo sapiens [Belluti 2008]
- (3,4-dimethoxyphenyl)-(4-([(2-methoxybenzyl)methylamino]methyl)phenyl)-methanone; Homo sapiens [Belluti 2008]
- (3,4-dimethoxyphenyl)-(4-([methyl-(3-methylbenzyl)amino]methyl)phenyl)methanone; Homo sapiens [Belluti 2008]
- (3,4-dimethoxyphenyl)-(4-([methyl-(3-nitrobenzyl)amino]methyl)phenyl)methanone; Homo sapiens [Belluti 2008]
- (3aR)-1,3a,8-trimethyl-1,2,3,3a,8,8a-hexahydropyrrolo(2,3-b)indol-5-yl (2-methylphenyl)carbamate (50% inhibition at 1950 nM); Homo sapiens [Luo 2005]
- (3aR)-1,3a,8-trimethyl-1,2,3,3a,8,8a-hexahydropyrrolo(2,3-b)indol-5-yl (4-isopropylphenyl)carbamate (50% inhibition at 50 nM); Homo sapiens [Luo 2005]
- (3aR)-1,3a,8-trimethyl-1,2,3,3a,8,8a-hexahydropyrrolo(2,3-b)indol-5-yl ethylcarbamate (50% inhibition at 4 nM); Homo sapiens [Luo 2005]
- (3aR)-1,3a,8-trimethyl-1,2,3,3a,8,8a-hexahydropyrrolo(2,3-b)indol-5-yl methylcarbamate (50% inhibition at 16 nM); Homo sapiens [Luo 2005]
- (3aR)-3a,8-dimethyl-3,3a,8,8a-tetrahydro-2H-furo(2,3-b)indol-5-yl (2-methylphenyl)carbamate (50% inhibition at 1560 nM); Homo sapiens [Luo 2005]
- (3aR)-3a,8-dimethyl-3,3a,8,8a-tetrahydro-2H-furo(2,3-b)indol-5-yl (4-isopropylphenyl)carbamate (50% inhibition at 17 nM); Homo sapiens [Luo 2005]
- (3aR)-3a,8-dimethyl-3,3a,8,8a-tetrahydro-2H-furo(2,3-b)indol-5-yl ethylcarbamate (50% inhibition at 2 nM); Homo sapiens [Luo 2005]
- (3aR)-3a,8-dimethyl-3,3a,8,8a-tetrahydro-2H-furo(2,3-b)indol-5-yl methylcarbamate (50% inhibition at 4 nM); Homo sapiens [Luo 2005]
- (3aS)-3a,8-dimethyl-1-(2-phenylethyl)-1,2,3,3a,8,8a-hexahydropyrrolo[2,3-b]indol-5-yl (2-phenylethyl)carbamate; Mus musculus [Takahashi 2010]
- (3aS)-3a,8-dimethyl-1-(2-phenylethyl)-1,2,3,3a,8,8a-hexahydropyrrolo[2,3-b]indol-5-yl (3,4-dimethoxyphenyl)carbamate; Mus musculus [Takahashi 2010]
- (3aS)-3a,8-dimethyl-1-(2-phenylethyl)-1,2,3,3a,8,8a-hexahydropyrrolo[2,3-b]indol-5-yl (4-acetylphenyl)carbamate; Mus musculus [Takahashi 2010]
- (3aS)-3a,8-dimethyl-1-(2-phenylethyl)-1,2,3,3a,8,8a-hexahydropyrrolo[2,3-b]indol-5-yl (4-butylphenyl)carbamate; Mus musculus [Takahashi 2010]
- (3aS)-3a,8-dimethyl-1-(2-phenylethyl)-1,2,3,3a,8,8a-hexahydropyrrolo[2,3-b]indol-5-yl (4-chlorophenyl)carbamate; Mus musculus [Takahashi 2010]
- (3aS)-3a,8-dimethyl-1-(2-phenylethyl)-1,2,3,3a,8,8a-hexahydropyrrolo[2,3-b]indol-5-yl (4-methoxyphenyl)carbamate; Mus musculus [Takahashi 2010]
- (3aS)-3a,8-dimethyl-1-(2-phenylethyl)-1,2,3,3a,8,8a-hexahydropyrrolo[2,3-b]indol-5-yl (4-nitrophenyl)carbamate; Mus musculus [Takahashi 2010]
- (3aS)-3a,8-dimethyl-1-(2-phenylethyl)-1,2,3,3a,8,8a-hexahydropyrrolo[2,3-b]indol-5-yl (4-phenoxyphenyl)carbamate; Mus musculus [Takahashi 2010]
- (3aS)-3a,8-dimethyl-1-(2-phenylethyl)-1,2,3,3a,8,8a-hexahydropyrrolo[2,3-b]indol-5-yl (4-tert-butylphenyl)carbamate; Mus musculus [Takahashi 2010]
- (3aS)-3a,8-dimethyl-1-(2-phenylethyl)-1,2,3,3a,8,8a-hexahydropyrrolo[2,3-b]indol-5-yl (cyclohexylmethyl)carbamate; Mus musculus [Takahashi 2010]
- (3aS)-3a,8-dimethyl-1-(2-phenylethyl)-1,2,3,3a,8,8a-hexahydropyrrolo[2,3-b]indol-5-yl 1,3-benzodioxol-5-ylcarbamate; Mus musculus [Takahashi 2010]
- (3aS)-3a,8-dimethyl-1-(2-phenylethyl)-1,2,3,3a,8,8a-hexahydropyrrolo[2,3-b]indol-5-yl [4-(dimethylamino)phenyl]carbamate; Mus musculus [Takahashi 2010]
- (3aS)-3a,8-dimethyl-1-(2-phenylethyl)-1,2,3,3a,8,8a-hexahydropyrrolo[2,3-b]indol-5-yl [4-(hexyloxy)phenyl]carbamate; Mus musculus [Takahashi 2010]
- (3aS)-3a,8-dimethyl-1-(2-phenylethyl)-1,2,3,3a,8,8a-hexahydropyrrolo[2,3-b]indol-5-yl benzylcarbamate; Mus musculus [Takahashi 2010]
- (3aS)-3a,8-dimethyl-1-(2-phenylethyl)-1,2,3,3a,8,8a-hexahydropyrrolo[2,3-b]indol-5-yl biphenyl-4-ylcarbamate; Mus musculus [Takahashi 2010]
- (3aS)-3a,8-dimethyl-1-(2-phenylethyl)-1,2,3,3a,8,8a-hexahydropyrrolo[2,3-b]indol-5-yl cyclohexylcarbamate; Mus musculus [Takahashi 2010]
- (3aS)-3a,8-dimethyl-1-(2-phenylethyl)-1,2,3,3a,8,8a-hexahydropyrrolo[2,3-b]indol-5-yl hexylcarbamate; Mus musculus [Takahashi 2010]
- (3aS)-3a,8-dimethyl-1-(2-phenylethyl)-1,2,3,3a,8,8a-hexahydropyrrolo[2,3-b]indol-5-yl naphthalen-2-ylcarbamate; Mus musculus [Takahashi 2010]
- (3aS,8aR)-1,3a,8-trimethyl-1,2,3,3a,8,8a-hexahydropyrrolo[2,3-b]indol-5-yl (2,3-dimethylphenyl)carbamate; Equus caballus [Loizzo 2008]
- (3aS,8aR)-1,3a,8-trimethyl-1,2,3,3a,8,8a-hexahydropyrrolo[2,3-b]indol-5-yl (2,4,6-trimethylphenyl)carbamate; Equus caballus [Loizzo 2008]
- (3aS,8aR)-1,3a,8-trimethyl-1,2,3,3a,8,8a-hexahydropyrrolo[2,3-b]indol-5-yl (2,4-dimethylphenyl)carbamate; Equus caballus [Loizzo 2008]
- (3aS,8aR)-1,3a,8-trimethyl-1,2,3,3a,8,8a-hexahydropyrrolo[2,3-b]indol-5-yl (2,5-dimethylphenyl)carbamate; Equus caballus [Loizzo 2008]
- (3aS,8aR)-1,3a,8-trimethyl-1,2,3,3a,8,8a-hexahydropyrrolo[2,3-b]indol-5-yl (2,6-dimethylphenyl)carbamate; Equus caballus [Loizzo 2008]
- (3aS,8aR)-1,3a,8-trimethyl-1,2,3,3a,8,8a-hexahydropyrrolo[2,3-b]indol-5-yl (2-ethylphenyl)carbamate; Equus caballus [Loizzo 2008]
- (3aS,8aR)-1,3a,8-trimethyl-1,2,3,3a,8,8a-hexahydropyrrolo[2,3-b]indol-5-yl (3,4-dimethylphenyl)carbamate; Equus caballus [Loizzo 2008]
- (3aS,8aR)-1,3a,8-trimethyl-1,2,3,3a,8,8a-hexahydropyrrolo[2,3-b]indol-5-yl (3-methylphenyl)carbamate; Equus caballus [Loizzo 2008]
- (3aS,8aR)-1,3a,8-trimethyl-1,2,3,3a,8,8a-hexahydropyrrolo[2,3-b]indol-5-yl (4-methylphenyl)carbamate; Equus caballus [Loizzo 2008]
- (3beta,4beta,5beta,6beta,8xi,9xi,14xi,17xi,22R)-4,28-dihydroxy-3-methoxy-1,26-dioxo-5,6:22,26-diepoxyergost-24-en-19-oic acid (isolated from Withania somnifera, noncompetitive inhibition); Equus caballus [Loizzo 2008]
- (3beta,4beta,5beta,6beta,8xi,9xi,14xi,17xi,22R)-4,28-dihydroxy-3-methoxy-5,6:22,26-diepoxyergost-24-ene-1,26-dione (isolated from Withania somnifera, noncompetitive inhibition); Equus caballus [Loizzo 2008]
- (3beta,4beta,6beta,8xi,9xi,14xi,17xi,22R)-4,6,27-trihydroxy-3-methoxy-22,26-epoxyergost-24-ene-1,26-dione (isolated from Withania somnifera, noncompetitive inhibition); Equus caballus [Loizzo 2008]
- (3E)-3-([4-[2-(diethylamino)ethoxy]phenyl]methylidene)-2,3-dihydropyrrolo[2,1-b]quinazolin-9(1H)-one; Equus caballus [Pan 2008]
- (3E)-3-([4-[3-(diethylamino)propoxy]phenyl]methylidene)-2,3-dihydropyrrolo[2,1-b]quinazolin-9(1H)-one; Equus caballus [Pan 2008]
- (3E)-3-[(4-[2-[diethenyl(methylidene)-l5-azanyl]ethoxy]phenyl)methylidene]-2,3-dihydropyrrolo[2,1-b]quinazolin-9(1H)-one; Equus caballus [Pan 2008]
- (3E)-3-[(4-[3-[diethenyl(methylidene)-l5-azanyl]propoxy]phenyl)methylidene]-2,3-dihydropyrrolo[2,1-b]quinazolin-9(1H)-one; Equus caballus [Pan 2008]
- (3E)-3-[(4-hydroxy-3,5-dimethoxyphenyl)methylidene]-2,3-dihydropyrrolo[2,1-b]quinazolin-9(1H)-one; Equus caballus [Pan 2008]
- (3R,4aS,9bS)-9-(chloromethyl)-9b-[2-[(ethoxycarbonyl)(methyl)amino]ethyl]-6-methoxy-3,4,4a,9b-tetrahydrodibenzo[b,d]furan-3-yl ethyl carbonate; Equus caballus [Loizzo 2008]
- (4-([benzyl-(2-dimethylaminoethyl)amino]methyl)-phenyl)-(3,4-dimethoxyphenyl)methanone; Homo sapiens [Belluti 2008]
- (4-([benzyl-(2-hydroxyethyl)amino]methyl)phenyl)-(3,4-dimethoxyphenyl)methanone; Homo sapiens [Belluti 2008]
- (4-[(benzylethylamino)methyl]phenyl)-(3,4-dimethoxyphenyl)methanone; Homo sapiens [Belluti 2008]
- (4-[(benzylmethylamino)methyl]phenyl)-(3,4-dimethoxyphenyl)methanone; Homo sapiens [Belluti 2008]
- (4-[(benzylmethylamino)methyl]phenyl)-(3-fluoro-4-methoxyphenyl)methanone; Homo sapiens [Belluti 2008]
- (4-[(benzylmethylamino)methyl]phenyl)-(4-methoxyphenyl)methanone; Homo sapiens [Belluti 2008]
- (4-[3-(benzylmethylamino)propenyl]phenyl)-(3,4-dimethoxyphenyl)methanone; Homo sapiens [Belluti 2008]
- (4aS,6R,8aS)-3-[[12-(1,3-dioxo-1,3-dihydro-2H-isoindol-2-yl)dodecyl]oxy]-6-hydroxy-11-methyl-5,6,9,10-tetrahydro-4aH-[1]benzofuro[3a,3,2-ef][2]benzazepin-11-ium; Equus caballus [Loizzo 2008]
- (4aS,6R,8aS)-3-[[8-(1,3-dioxo-1,3-dihydro-2H-isoindol-2-yl)octyl]oxy]-6-hydroxy-11-methyl-5,6,9,10-tetrahydro-4aH-[1]benzofuro[3a,3,2-ef][2]benzazepin-11-ium; Equus caballus [Loizzo 2008]
- (4aS,6R,8aS)-3-methoxy-11-[8-[(4aS,6R,8aS)-3-methoxy-6-methyl-5,6,9,10-tetrahydro-4aH-[1]benzofuro[3a,3,2-ef][2]benzazepin-11(12H)-yl]octyl]-5,6,9,10,11,12-hexahydro-4aH-[1]benzofuro[3a,3,2-ef][2]benzazepin-6-ol; Equus caballus [Loizzo 2008]
- (4aS,6R,8aS)-3-methoxy-11-methyl-5,6,10,11,13,14-hexahydro-4aH,9H-[1]benzofuro[3a,3,2-gh][3,4]benzoxazonin-6-ol; Equus caballus [Loizzo 2008]
- (4aS,6R,8aS)-6-hydroxy-3-methoxy-11-[10-[(4aS,6R,8aS)-3-methoxy-6-methyl-5,6,9,10-tetrahydro-4aH-[1]benzofuro[3a,3,2-ef][2]benzazepin-11(12H)-yl]decyl]-5,6,9,10-tetrahydro-4aH-[1]benzofuro[3a,3,2-ef][2]benzazepin-11-ium; Equus caballus [Loizzo 2008]
- (4aS,6R,8aS)-6-hydroxy-3-methoxy-11-[8-[(4aS,6R,8aS)-3-methoxy-6-methyl-5,6,9,10-tetrahydro-4aH-[1]benzofuro[3a,3,2-ef][2]benzazepin-11(12H)-yl]octyl]-5,6,9,10-tetrahydro-4aH-[1]benzofuro[3a,3,2-ef][2]benzazepin-11-ium; Equus caballus [Loizzo 2008]
- (4aS,6R,8aS)-6-hydroxy-3-methyl-11-(10-phenyldecyl)-5,6,9,10-tetrahydro-4aH-[1]benzofuro[3a,3,2-ef][2]benzazepin-11-ium; Equus caballus [Loizzo 2008]
- (4aS,6R,8aS)-6-hydroxy-3-methyl-11-(8-phenyloctyl)-5,6,9,10-tetrahydro-4aH-[1]benzofuro[3a,3,2-ef][2]benzazepin-11-ium; Equus caballus [Loizzo 2008]
- (4beta,5beta,6beta,8xi,9xi,14xi,17xi,22R)-4,27-dihydroxy-5,6:22,26-diepoxyergosta-2,24-diene-1,26-dione (isolated from Ajuga bracteosa, noncompetitive inhibition); Equus caballus [Loizzo 2008]
- (5alpha,6alpha,7alpha,8xi,9xi,14xi,17xi,22R)-5-hydroxy-20-methyl-6,7:22,26-diepoxyergosta-2,24-diene-1,26-dione (isolated from Ajuga bracteosa, noncompetitive inhibition); Equus caballus [Loizzo 2008]
- (6,7-dimethoxyisoquinolin-1-yl)(2-methoxyphenyl)methanol; Equus caballus [Loizzo 2008]
- (6,7-dimethoxyisoquinolin-1-yl)(3,4-dimethoxyphenyl)methanol; Equus caballus [Loizzo 2008]
- (6,7-dimethoxyisoquinolin-1-yl)(3,4-dimethoxyphenyl)methanone; Equus caballus [Loizzo 2008]
- (6R,7S)-6-(acetyloxy)-8,8-dimethyl-2-oxo-7,8-dihydro-2H,6H-benzo[1,2-b:5,4-b']dipyran-7-yl (2Z)-2-methylbut-2-enoate (mixed-type inhibition); Equus caballus [Ali 2018]
- (6R,7S)-6-hydroxy-8,8-dimethyl-2-oxo-7,8-dihydro-2H,6H-benzo[1,2-b:5,4-b']dipyran-7-yl (2E)-2-methylbut-2-enoate (mixed-type inhibition); Equus caballus [Ali 2018]
- (6R,7S)-6-hydroxy-8,8-dimethyl-2-oxo-7,8-dihydro-2H,6H-benzo[1,2-b:5,4-b']dipyran-7-yl 3-methylbut-2-enoate (noncompetitive inhibition); Equus caballus [Ali 2018]
- (6R,7S)-6-methoxy-8,8-dimethyl-2-oxo-7,8-dihydro-2H,6H-benzo[1,2-b:5,4-b']dipyran-7-yl 3-methylbut-2-enoate (noncompetitive inhibition); Equus caballus [Ali 2018]
- (6R,7S)-7-hydroxy-8,8-dimethyl-2-oxo-7,8-dihydro-2H,6H-benzo[1,2-b:5,4-b']dipyran-6-yl 4-methylpent-3-enoate (mixed-type inhibition); Equus caballus [Ali 2018]
- (7R,11R)-huprine 19 (binding structure from analysis of the crystal structure); Homo sapiens [Meirer 2016]
- (7S,11S)-huprine W (binding structure from analysis of the crystal structure); Homo sapiens [Meirer 2016]
- (8Z)-5,6-dihydro-8H-isoquino[1,2b]quinazolin-8-imine; Equus caballus [Loizzo 2008]
- (9E,9'E)-N,N'-hexane-1,6-diylbis(2,3-dihydropyrrolo[2,1-b]quinazolin-9(1H)-imine); Equus caballus [Chen 2011]
- (9E,9'Z)-N,N'-heptane-1,7-diylbis(2,3-dihydropyrrolo[2,1-b]quinazolin-9(1H)-imine); Equus caballus [Chen 2011]
- (dibutyl phosphoric) hypochlorous anhydride; Equus caballus [Nakayama 2017]
- (E)-1-(4-carbamoylpyridinium)-4-(4-hydroxyiminomethylpyridinium)but-2-ene; Homo sapiens [Zorbaz 2018]
- (R)-[3-[2-(tert-butylamino)-1-hydroxyethyl]-5-(dimethylcarbamoyloxy)phenyl] N,N-dimethylcarbamate (i.e. (R)-bambuterol, inhibition kinetics of human and dog plasma butyrylcholinesterase by bambuterol and bambuterol monocarbamate enantiomers); Canis lupus familiaris, Homo sapiens [Xiao 2017]
- (R)-bambuterol monocarbamate (inhibition kinetics of human and dog plasma butyrylcholinesterase by bambuterol and bambuterol monocarbamate enantiomers); Canis lupus familiaris, Homo sapiens [Xiao 2017]
- (R,S)-1-benzyl-4-[(5,6-dimethoxy-1-indanon)-2-yl]methylpiperidine hydrochloride (E2020, acetylcholinesterase inhibitor used in treatment of Alzheimer's diaease, inhibition kinetics); Homo sapiens [Saxena 2003]
- (R,S)-1-benzyl-4-[(5,6-dimethoxy-1-indanon)-2-yl]methylpiperidine hydrochloride (E2020, acetylcholinesterase inhibitor used in treatment of Alzheimer's disease, interacts with the active site and the peripheral anionic site of the enzyme); Equus caballus [Saxena 2003]
- (RS)-[3-[2-(tert-butylamino)-1-hydroxyethyl]-5-(dimethylcarbamoyloxy)phenyl] N,N-dimethylcarbamate (i.e. rac-bambuterol, inhibition kinetics of human and dog plasma butyrylcholinesterase by bambuterol and bambuterol monocarbamate enantiomers); Canis lupus familiaris, Homo sapiens [Xiao 2017]
- (S)-3-benzoyloxy-1-benzylquinuclidinium bromide (inhibition at 0.01 mM and 0.02 mM); Equus caballus [Primozic 2003]
- (S)-[3-[2-(tert-butylamino)-1-hydroxyethyl]-5-(dimethylcarbamoyloxy)phenyl] N,N-dimethylcarbamate (i.e. (S)-bambuterol, inhibition kinetics of human and dog plasma butyrylcholinesterase by bambuterol and bambuterol monocarbamate enantiomers); Canis lupus familiaris, Homo sapiens [Xiao 2017]
- (S)-bambuterol monocarbamate (inhibition kinetics of human and dog plasma butyrylcholinesterase by bambuterol and bambuterol monocarbamate enantiomers); Canis lupus familiaris, Homo sapiens [Xiao 2017]
- (Z)-N1-methyl-N4-(8,9,10,11-tetrahydro-6H-azocino[2,1-b]quinazolin-13(7H)-ylidene)-N1-(3-((E)-8,9,10,11-tetrahydro-6H-azocino[2,1-b]quinazolin-13(7H)-ylideneamino)propyl)-butane-1,4-diamine; Equus caballus [Chen 2011]
- 1,1'-(2E)-but-2-ene-1,4-diyldipyridinium dibromide; Homo sapiens [Musilek 2010]
- 1,1'-(2Z)-but-2-ene-1,4-diyldipyridinium dichloride; Homo sapiens [Musilek 2010]
- 1,1'-(benzene-1,2-diyldimethanediyl)dipyridinium dibromide; Homo sapiens [Musilek 2010]
- 1,1'-(benzene-1,3-diyldimethanediyl)dipyridinium dibromide; Homo sapiens [Musilek 2010]
- 1,1'-(benzene-1,4-diyldimethanediyl)dipyridinium dibromide; Homo sapiens [Musilek 2010]
- 1,1'-(naphthalene-2,7-diyldimethanediyl)dipyridinium dibromide; Homo sapiens [Musilek 2010]
- 1,1'-(oxydiethane-2,1-diyl)dipyridinium dibromide; Homo sapiens [Musilek 2010]
- 1,1'-(oxydimethanediyl)dipyridinium dichloride; Homo sapiens [Musilek 2010]
- 1,1'-butane-1,4-diyldipyridinium dibromide; Homo sapiens [Musilek 2010]
- 1,1'-decane-1,10-diyldipyridinium dibromide; Homo sapiens [Musilek 2010]
- 1,1'-heptane-1,7-diyldipyridinium dibromide; Homo sapiens [Musilek 2010]
- 1,1'-hexane-1,6-diyldipyridinium dibromide; Homo sapiens [Musilek 2010]
- 1,1'-nonane-1,9-diyldipyridinium dibromide; Homo sapiens [Musilek 2010]
- 1,1'-octane-1,8-diyldipyridinium dibromide; Homo sapiens [Musilek 2010]
- 1,1'-pentane-1,5-diyldipyridinium dibromide; Homo sapiens [Musilek 2010]
- 1,1'-undecane-1,11-diyldipyridinium dibromide; Homo sapiens [Musilek 2010]
- 1,2,11,12-tetramethoxy-7-methyl-5,6-dihydro-4H,8H-pyrido[3,2,1-de]phenanthridinium; Equus caballus [Loizzo 2008]
- 1,2,2-triethyl-2,3-dihydro-1H-quinazolin-4-one; Equus caballus [Sultana 2017]
- 1,2,3,10,11-pentamethoxy-7-(methoxycarbonyl)-5,6-dihydro-4H,8H-pyrido[3,2,1-de]phenanthridinium; Equus caballus [Loizzo 2008]
- 1,2,3,4,9,9a-hexahydroacridin-9-amine; Equus caballus [Loizzo 2008]
- 1,2,3,4-tetrahydroacridin-9-amine; Equus caballus [Sultana 2017]
- 1,2-di(berberine-9-O-yl)ethane dibromide; Equus caballus [Huang 2010]
- 1,2-diacetyllycorine; Equus caballus [Loizzo 2008]
- 1,2-diethyl-2-methyl-2,3-dihydro-1H-quinazolin-4-one; Equus caballus [Sultana 2017]
- 1,2-dimethyl-beta-carbolin-2-ium iodide (noncompetitive inhibition); Equus caballus [Torres 2012]
- 1,3-bis[5(diethyl-o-nitrobenzylammonium)pentyl]-6-methyluracil dibromide (compound C547, a fast-binding reversible inhibitor of mixed-type on human BChE. The inhibitor shows a high level of pharmacological selectivity in inhibiting acetylcholinesterase (AChE, EC 3.1.1.7) as compared to butyrylcholinesterase); Homo sapiens [Petrov 2018]
- 1,3-di(berberine-9-O-yl)propane dibromide; Equus caballus [Huang 2010]
- 1,3a,8-tris(3-methylbut-2-enyl)-1,2,3,3a,8,8a-hexahydropyrrolo[2,3-b]indole; Homo sapiens [Rivera-Becerril 2008]
- 1,4-dichlorobenzene (reversible); Equus caballus [Järv 1982]
- 1,4:3,6-dianhydro-2-O-(benzylcarbamoyl)-5-O-nitro-D-threo-hexitol (96% inhibition at 0.1 mM); Homo sapiens [Carolan 2008]
- 1,4:3,6-dianhydro-2-O-(butylcarbamoyl)-5-O-nitro-D-threo-hexitol (92% inhibition at 0.1 mM); Homo sapiens [Carolan 2008]
- 1,4:3,6-dianhydro-2-O-(cyclohexylcarbamoyl)-5-O-nitro-D-threo-hexitol (99% inhibition at 0.1 mM); Homo sapiens [Carolan 2008]
- 1,4:3,6-dianhydro-2-O-(ethylcarbamoyl)-5-O-nitro-D-threo-hexitol (73% inhibition at 0.1 mM); Homo sapiens [Carolan 2008]
- 1,4:3,6-dianhydro-2-O-(methylcarbamoyl)-5-O-nitro-D-threo-hexitol (82% inhibition at 0.1 mM); Homo sapiens [Carolan 2008]
- 1,4:3,6-dianhydro-2-O-[(2-chlorophenyl)carbamoyl]-5-O-nitro-D-threo-hexitol (11% inhibition at 0.1 mM); Homo sapiens [Carolan 2008]
- 1,4:3,6-dianhydro-2-O-[(3,4-dichlorophenyl)carbamoyl]-5-O-nitro-D-threo-hexitol (28% inhibition at 0.1 mM); Homo sapiens [Carolan 2008]
- 1,4:3,6-dianhydro-2-O-[(3-chlorophenyl)carbamoyl]-5-O-nitro-D-threo-hexitol (11% inhibition at 0.1 mM); Homo sapiens [Carolan 2008]
- 1,4:3,6-dianhydro-2-O-nitro-5-O-(phenylcarbamoyl)-D-threo-hexitol (37% inhibition at 0.1 mM); Homo sapiens [Carolan 2008]
- 1,4:3,6-dianhydro-2-O-nitro-5-O-(propylcarbamoyl)-D-threo-hexitol (93% inhibition at 0.1 mM); Homo sapiens [Carolan 2008]
- 1,4:3,6-dianhydro-2-O-nitro-5-O-[[4-(trifluoromethyl)phenyl]carbamoyl]-D-threo-hexitol (10% inhibition at 0.1 mM); Homo sapiens [Carolan 2008]
- 1,5,6-trimethyl-9-oxo-7H,9H-pyrano[3,4,5-ij]isoquinolin-1-ium; Equus caballus [Loizzo 2008]
- 1,5-bis(4-allyldimethylammoniumphenyl)-pentan-3-one (1 mM, 12% inhibition; i.e. B.W 284 C51 dibromide); Solanum melongena [Fluck 1975]
- 1,5-bis(4-allyldimethylammoniumphenyl)-pentan-3-one (1 mM, 20% inhibition, 10 mM, 65% inhibition; i.e. B.W 284 C51 dibromide); Vigna radiata var. radiata [Riov 1973]
- 1,5-bis(4-allyldimethylammoniumphenyl)-pentan-3-one (i.e. B.W 284 C51 dibromide); Trichinella spiralis [DeVos 1992]
- 1,5-bis(4-allyldimethylammoniumphenyl)pentan-3-one dibromide (BW284c51); Diopatra neapolitana [Mennillo 2017]
- 1,5-bis(4-allyldimethylammoniumphenyl)pentan-3-one dibromide (i.e. BW284c51); Homo sapiens, Sus scrofa [Saxena 2018]
- 1,5-bis-(4-allyldimethyl-ammoniumphenyl)-pentan-3-one dibromide (BW284c51); Gambusia yucatana [Rodriguez-Fuentes 2016]
- 1,5-bis-(4-allyldimethyl-ammoniumphenyl)-pentan-3-one dibromide (i.e. BW284c51, cholinesterase from male fish is more sensitive to inhibition); Pleuronichthys verticalis [Rodriguez-Fuentes 2008]
- 1,8-cineole (48.2% inhibition at 1 mM); Equus caballus [Orhan 2008c]
- 1,8-cineole (isolated from Melaleuca atlernifolia); Equus caballus [Loizzo 2008]
- 1-(2-chloro-benzyl)-2,2-diethyl-2,3-dihydro-1H-quinazolin-4-one; Equus caballus [Sultana 2017]
- 1-(2-chloro-benzyl)-2,2-diisobutyl-2,3-dihydro-1H-quinazolin-4-one; Equus caballus [Sultana 2017]
- 1-(2-chloro-benzyl)-2,2-dimethyl-2,3-dihydro-1Hquinazolin-4-one; Equus caballus [Sultana 2017]
- 1-(2-chloro-benzyl)-2-(4-chloro-phenyl)-2-methyl-2,3-dihydro-1H-quinazolin-4-one; Equus caballus [Sultana 2017]
- 1-(2-chloro-benzyl)-2-ethyl-2-methyl-2,3-dihydro-1H-quinazolin-4-one; Equus caballus [Sultana 2017]
- 1-(2-chloro-benzyl)-2-isobutyl-2-methyl-2,3-dihydro-1H-quinazolin-4-one; Equus caballus [Sultana 2017]
- 1-(2-chloro-benzyl)-2-methyl-2-phenyl-2,3-dihydro-1H-quinazolin-4-one; Equus caballus [Sultana 2017]
- 1-(2-chloro-benzyl)-2-methyl-2-propyl-2,3-dihydro-1H-quinazolin-4-one; Equus caballus [Sultana 2017]
- 1-(2-fluorobenzyl)-N-[6-(1H-indol-1-yl)hexyl]piperidin-4-amine; Equus caballus [Wieckowska 2015]
- 1-(2-fluorobenzyl)-N-[8-(1H-indol-1-yl)octyl]piperidin-4-amine; Equus caballus [Wieckowska 2015]
- 1-(2-nitrophenyl)-1H-pyrrole-2,5-dione (weak inhibition); Homo sapiens [Correa-Basurto 2014]
- 1-(2-nitrophenyl)pyrrolidine-2,5-dione (weak inhibition); Homo sapiens [Correa-Basurto 2014]
- 1-(3,4-dimethoxybenzyl)-6,7-dimethoxy-2-methyl-1,2,3,4-tetrahydroisoquinoline; Equus caballus [Loizzo 2008]
- 1-(3,4-dimethoxybenzyl)-6,7-dimethoxy-2-methylisoquinolinium; Equus caballus [Loizzo 2008]
- 1-(3,4-dimethoxybenzyl)-6,7-dimethoxyisoquinoline; Equus caballus [Loizzo 2008]
- 1-(3-aminophenyl)pyrrolidine-2,5-dione (one of the best inhibitors); Homo sapiens [Correa-Basurto 2014]
- 1-(3-chlorobenzyl)-N-[6-(1H-indol-1-yl)hexyl]piperidin-4-amine; Equus caballus [Wieckowska 2015]
- 1-(3-chlorobenzyl)-N-[8-(1H-indol-1-yl)octyl]piperidin-4-amine; Equus caballus [Wieckowska 2015]
- 1-(4-chloro-benzyl)-2,2-diethyl-2,3-dihydro-1H-quinazolin-4-one; Equus caballus [Sultana 2017]
- 1-(4-chloro-benzyl)-2,2-diisobutyl-2,3-dihydro-1H-quinazolin-4-one; Equus caballus [Sultana 2017]
- 1-(4-chloro-benzyl)-2-(4-chloro-phenyl)-2-methyl-2,3-dihydro-1H-quinazolin-4-one; Equus caballus [Sultana 2017]
- 1-(4-chloro-benzyl)-2-ethyl-2-methyl-2,3-dihydro-1H-quinazolin-4-one; Equus caballus [Sultana 2017]
- 1-(4-chloro-benzyl)-2-isobutyl-2-methyl-2,3-dihydro-1H-quinazolin-4-one; Equus caballus [Sultana 2017]
- 1-(4-chloro-benzyl)-2-methyl-2-phenyl-2,3-dihydro-1H-quinazolin-4-one; Equus caballus [Sultana 2017]
- 1-(4-chloro-benzyl)-2-methyl-2-propyl-2,3-dihydro-1H-quinazolin-4-one; Equus caballus [Sultana 2017]
- 1-(4-hydroxyiminomethylpyridinium)-4-(4-carbamoylpyridinium)butane; Homo sapiens [Zorbaz 2018]
- 1-(4-hydroxyiminomethylpyridinium)-4-(4-carbamoylpyridinium)propane; Homo sapiens [Zorbaz 2018]

References:
[Riov 1973] Riov, J.; Jaffe, M.J. Cholinesterases from plant tissues (1973), Plant Physiol., 51, 520-528.
[Fluck 1975] Fluck, R.A.; Jaffe, M.J. Cholinesterase from plant tissues. VI. Preliminary characterization of the enzyme from Solanum melongena L. and Zea mays L. (1975), Biochim. Biophys. Acta, 410, 130-134.
[Järv 1982] Järv, J.; Speek, M. Reversible inhibition of butyrylcholinesterase with aromatic hydrocarbons (1982), Biochim. Biophys. Acta, 706, 174-178.
[DeVos 1992] DeVos, T.; Dick, T.A. Characterization of cholinesterases from the parasitic nematode Trichinella spiralis (1992), Comp. Biochem. Physiol. C, 103, 129-134.
[Saxena 2003] Saxena, A.; Fedorko, J.M.; Vinayaka, C.R.; Medhekar, R.; Radic, Z.; Taylor, P.; Lockridge, O.; Doctor, B.P. Aromatic amino-acid residues at the active and peripheral anionic sites control the binding of E2020 (Aricept) to cholinesterases (2003), Eur. J. Biochem., 270, 4447-4458.
[Primozic 2003] Primozic, I.; Hrenar, T.; Tomic, S.; Meic, Z. Stereoselective hydrolysis of quaternary quinuclidinium benzoates catalyzed by butyrylcholinesterase (2003), Eur. J. Org. Chem., 2003, 295-301.
[Luo 2005] Luo, W.; Yu, Q.s.; Zhan, M.; Parrish, D.; Deschamps, J.R.; Kulkarni, S.S.; Holloway, H.W.; Alley, G.M.; Lahiri, D.K.; Brossi, A.; Greig, N.H. Novel anticholinesterases based on the molecular skeletons of furobenzofuran and methanobenzodioxepine (2005), J. Med. Chem., 48, 986-994.
[Pan 2008] Pan, L.; Tan, J.H.; Hou, J.Q.; Huang, S.L.; Gu, L.Q.; Huang, Z.S. Design, synthesis and evaluation of isaindigotone derivatives as acetylcholinesterase and butyrylcholinesterase inhibitors (2008), Bioorg. Med. Chem. Lett., 18, 3790-3793.
[Loizzo 2008] Loizzo, M.R.; Tundis, R.; Menichini, F.; Menichini, F. Natural products and their derivatives as cholinesterase inhibitors in the treatment of neurodegenerative disorders: an update (2008), Curr. Med. Chem., 15, 1209-1228.
[Rodriguez-Fuentes 2008] Rodriguez-Fuentes, G.; Armstrong, J.; Schlenk, D. Characterization of muscle cholinesterases from two demersal flatfish collected near a municipal wastewater outfall in Southern California (2008), Ecotoxicol. Environ. Saf., 69, 466-471.
[Belluti 2008] Belluti, F.; Piazzi, L.; Bisi, A.; Gobbi, S.; Bartolini, M.; Cavalli, A.; Valenti, P.; Rampa, A. Design, synthesis, and evaluation of benzophenone derivatives as novel acetylcholinesterase inhibitors (2008), Eur. J. Med. Chem., 44, 1341-1348.
[Rivera-Becerril 2008] Rivera-Becerril, E.; Joseph-Nathan, P.; Perez-Alvarez, V.M.; Morales-Rios, M.S. Synthesis and biological evaluation of (-)- and (+)-debromoflustramine B and its analogues as selective butyrylcholinesterase inhibitors (2008), J. Med. Chem., 51, 5271-5284.
[Carolan 2008] Carolan, C.G.; Dillon, G.P.; Gaynor, J.M.; Reidy, S.; Ryder, S.A.; Khan, D.; Marquez, J.F.; Gilmer, J.F. Isosorbide-2-carbamate esters: potent and selective butyrylcholinesterase inhibitors (2008), J. Med. Chem., 51, 6400-6409.
[Orhan 2008c] Orhan, I.; Kartal, M.; Kan, Y.; Sener, B. Activity of essential oils and individual components against acetyl- and butyrylcholinesterase (2008), Z. Naturforsch. C, 63, 547-553.
[Jung 2010] Jung, H.A.; Jung, Y.J.; Hyun, S.K.; Min, B.S.; Kim, D.W.; Jung, J.H.; Choi, J.S. Selective cholinesterase inhibitory activities of a new monoterpene diglycoside and other constituents from Nelumbo nucifera stamens (2010), Biol. Pharm. Bull., 33, 267-272.
[Musilek 2010] Musilek, K.; Komloova, M.; Zavadova, V.; Holas, O.; Hrabinova, M.; Pohanka, M.; Dohnal, V.; Nachon, F.; Dolezal, M.; Kuca, K.; Jung, Y.S. Preparation and in vitro screening of symmetrical bispyridinium cholinesterase inhibitors bearing different connecting linkage-initial study for Myasthenia gravis implications (2010), Bioorg. Med. Chem. Lett., 20, 1763-1766.
[Takahashi 2010] Takahashi, J.; Hijikuro, I.; Kihara, T.; Murugesh, M.; Fuse, S.; Tsumura, Y.; Akaike, A.; Niidome, T.; Takahashi, T.; Sugimoto, H. Design, synthesis and evaluation of carbamate-modified (-)-N1-phenethylnorphysostigmine derivatives as selective butyrylcholinesterase inhibitors (2010), Bioorg. Med. Chem. Lett., 20, 1721-1723.
[Huang 2010] Huang, L.; Luo, Z.; He, F.; Lu, J.; Li, X. Synthesis and biological evaluation of a new series of berberine derivatives as dual inhibitors of acetylcholinesterase and butyrylcholinesterase (2010), Bioorg. Med. Chem., 18, 4475-4484.
[Chen 2011] Chen, X.; Tikhonova, I.G.; Decker, M. Probing the mid-gorge of cholinesterases with spacer-modified bivalent quinazolinimines leads to highly potent and selective butyrylcholinesterase inhibitors (2011), Bioorg. Med. Chem., 19, 1222-1235.
[Correa-Basurto 2014] Correa-Basurto, J.; Bello, M.; Rosales-Hernandez, M.C.; Hernandez-Rodriguez, M.; Nicolas-Vazquez, I.; Rojo-Dominguez, A.; Trujillo-Ferrara, J.G.; Miranda, R.; Flores-Sandoval, C.A. QSAR, docking, dynamic simulation and quantum mechanics studies to explore the recognition properties of cholinesterase binding sites (2014), Chem. Biol. Interact., 209, 1-13.
[Torres 2012] Torres, J.M.; Lira, A.F.; Silva, D.R.; Guzzo, L.M.; SantAnna, C.M.; Kuemmerle, A.E.; Rumjanek, V.M. Structural insights into cholinesterases inhibition by harmane beta-carbolinium derivatives: A kinetics-molecular modeling approach (2012), Phytochemistry, 81, 24-30.
[Meirer 2016] Meirer, K.; Glatzel, D.; Kretschmer, S.; Wittmann, S.K.; Hartmann, M.; Bloecher, R.; Angioni, C.; Geisslinger, G.; Steinhilber, D.; Hofmann, B.; Fuerst, R.; Proschak, E. Design, synthesis and cellular characterization of a dual inhibitor of 5-lipoxygenase and soluble epoxide hydrolase (2016), Molecules, 22, 45.
[Saxena 2018] Saxena, A.; Belinskaya, T.; Schopfer, L.M.; Lockridge, O. Characterization of butyrylcholinesterase from porcine milk (2018), Arch. Biochem. Biophys., 652, 38-49 .
[Ali 2018] Ali, M.Y.; Seong, S.H.; Jung, H.A.; Jannat, S.; Choi, J.S. Kinetics and molecular docking of dihydroxanthyletin-type coumarins from Angelica decursiva that inhibit cholinesterase and BACE1 (2018), Arch. Pharm. Res., 41, 753-764 .
[Sultana 2017] Sultana, N.; Sarfraz, M.; Tanoli, S.T.; Akram, M.S.; Sadiq, A.; Rashid, U.; Tariq, M.I. Synthesis, crystal structure determination, biological screening and docking studies of N1-substituted derivatives of 2,3-dihydroquinazolin-4(1H)-one as inhibitors of cholinesterases (2017), Bioorg. Chem., 72, 256-267 .
[Wieckowska 2015] Wieckowska, A.; Wieckowski, K.; Bajda, M.; Brus, B.; Salat, K.; Czerwinska, P.; Gobec, S.; Filipek, B.; Malawska, B. Synthesis of new N-benzylpiperidine derivatives as cholinesterase inhibitors with beta-amyloid anti-aggregation properties and beneficial effects on memory in vivo (2015), Bioorg. Med. Chem., 23, 2445-2457 .
[Liu 2017] Liu, Z.; Fang, L.; Zhang, H.; Gou, S.; Chen, L. Design, synthesis and biological evaluation of multifunctional tacrine-curcumin hybrids as new cholinesterase inhibitors with metal ions-chelating and neuroprotective property (2017), Bioorg. Med. Chem., 25, 2387-2398 .
[Nakayama 2017] Nakayama, K.; Schwans, J.P.; Sorin, E.J.; Tran, T.; Gonzalez, J.; Arteaga, E.; McCoy, S.; Alvarado, W. Synthesis, biochemical evaluation, and molecular modeling studies of aryl and arylalkyl di-n-butyl phosphates, effective butyrylcholinesterase inhibitors (2017), Bioorg. Med. Chem., 25, 3171-3181 .
[Rodriguez-Fuentes 2016] Rodriguez-Fuentes, G.; Marin-Lopez, V.; Hernandez-Marquez, E. Cholinesterases in Gambusia yucatana biochemical characterization and its relationship with sex and total length (2016), Bull. Environ. Contam. Toxicol., 97, 776-780 .
[Mennillo 2017] Mennillo, E.; Casu, V.; Tardelli, F.; De Marchi, L.; Freitas, R.; Pretti, C. Suitability of cholinesterase of polychaete Diopatra neapolitana as biomarker of exposure to pesticides In vitro characterization (2017), Comp. Biochem. Physiol. C, 191, 152-159 .
[Rozengart 2017] Rozengart, E.; Yagodina, O.; Basova, N.; Saakov, V. Substrate-inhibitor specificity of cholinesterase and monoamine oxydase from optic ganglia of the pacific squid Todarodes pacificus and commander squid Berryteuthis magister (2017), J. Evol. Biochem. Physiol., 53, 111-122 .
[Zorbaz 2018] Zorbaz, T.; Malinak, D.; Marakovic, N.; Macek Hrvat, N.; Zandona, A.; Novotny, M.; Skarka, A.; Andrys, R.; Benkova, M.; Soukup, O.; Katalinic, M.; Kuca, K.; Kovarik, Z.; Musilek, K. Pyridinium oximes with ortho-positioned chlorine moiety exhibit improved physicochemical properties and efficient reactivation of human acetylcholinesterase inhibited by several nerve agents (2018), J. Med. Chem., 61, 10753-10766 .
[Xiao 2017] Xiao, Q.; Zhou, H.; Wei, H.; Du, H.; Tan, W.; Zhan, Y.; Pistolozzi, M. A new method to characterize the kinetics of cholinesterases inhibited by carbamates (2017), J. Pharm. Biomed. Anal., 144, 175-182 .
[Petrov 2018] Petrov, K.A.; Kharlamova, A.D.; Lenina, O.A.; Nurtdinov, A.R.; Sitdykova, M.E.; Ilyin, V.I.; Zueva, I.V.; Nikolsky, E.E. Specific inhibition of acetylcholinesterase as an approach to decrease muscarinic side effects during myasthenia gravis treatment (2018), Sci. Rep., 8, 304 .